# melk, maternal embryonic leucine zipper kinase (Danio rerio)

Lipid-related gene in the LIPID MAPS Proteome Database (LMP011489). Gene ID 30724. UniProt F1QGZ6.

Synonyms: fb71b01; fe01f04; wu:fb71b01; wu:fe01f04
Alternate names: maternal embryonic leucine zipper kinase; zMelk; protein kinase PK38
EC Number: 2.7.11.1
Catalytic Activity: ATP + a protein = ADP + a phosphoprotein.
Enzyme Regulation: Activated by autophosphorylation of the T-loop at Thr-169 and Ser-173: in contrast to other members of the SNF1 subfamily, phosphorylation at Thr-169 is not mediated by STK11/LKB1 but via autophosphorylation instead.
Function: Serine/threonine-protein kinase involved in various processes such as cell cycle regulation, self-renewal of stem cells, apoptosis and splicing regulation (By similarity). Also plays a role in primitive hematopoiesis, possibly by affecting the expression of genes critical for hematopoiesis. {ECO:0000250, ECO:0000269 PubMed:16024803}.
Ptm: Autophosphorylated: autophosphorylation of the T-loop at Thr- 169 and Ser-173 is required for activation. {ECO:0000250}.
Similarity: Belongs to the protein kinase superfamily. CAMK Ser/Thr protein kinase family. SNF1 subfamily. {ECO:0000305}.
Similarity: Contains 1 KA1 (kinase-associated) domain. {ECO:0000255 PROSITE-ProRule:PRU00565}.
Similarity: Contains 1 protein kinase domain. {ECO:0000255 PROSITE-ProRule:PRU00159}.
Subcellular Location: Cell membrane {ECO:0000250}; Peripheral membrane protein {ECO:0000250}.
Tissue Specificity: Strongly expressed in the eye, gill, kidney, spleen, muscle, ovary and testis and weakly in the heart, liver, and gut. Expressed in the brain and lateral mesoderm at 12 hours post-fertilization (hpf). {ECO:0000269 PubMed:16024803}.
GO function: ATP binding (IEA); calcium ion binding (ISS); lipid binding (IEA); non-membrane spanning protein tyrosine kinase activity (ISS); protein serine/threonine kinase activity (ISS)
GO process: apoptotic process (ISS); cell cycle (IEA); cell proliferation (ISS); erythrocyte development (IMP); hemopoiesis (IMP); neural precursor cell proliferation (ISS); peptidyl-tyrosine phosphorylation (ISS); positive regulation of apoptotic process (ISS); protein autophosphorylation (ISS); regulation of heart contraction (IMP)
GO component: cell cortex (ISS); plasma membrane (IEA)
Domains: KA1 domain/Ssp2 C-terminal domain; Kinase associated domain 1 (KA1); Protein kinase domain; Protein kinase, ATP binding site; Protein kinase-like domain; Serine/threonine-protein kinase, active site; Serine/threonine/dual specificity protein kinase, catalytic domain